Organism: Homo sapiens

Regulation collected from pathway and interaction resources:
- Binding partners, no direction known: BECN1 [HINT, HuRI, IntAct; PMID 33961781, 32296183]; H3C3 [IntAct, Lit-BM-17; PMID 21685874]; KNSTRN [HINT, HuRI, IntAct; PMID 33961781, 32296183]; KRT15 [HPRD, HuRI, IntAct, SPIKE; PMID 16189514, 25416956, 32296183, 17145710]; KRT16 [HINT, HuRI, IntAct; PMID 33961781, 32296183]; KRT27 [HINT, HuRI, IntAct; PMID 33961781, 32296183]; NDC80 [HINT, HuRI, IntAct; PMID 33961781, 25416956, 32296183]; RINT1 [HuRI, IntAct; PMID 25416956, 31515488, 32296183]; TADA3 [HINT, HPRD, HuRI, IntAct, SPIKE; PMID 26496610, 33961781, 16189514, 25416956, 32296183, 17145710]; TCF4 [HINT, HuRI, IntAct; PMID 33961781, 25416956]

Intercellular roles and location: intracellular

Target: SGF29
Identifier: Q96ES7
Protein name: SAGA-associated factor 29